LRAT (Lecithin retinol acyltransferase, O95237), Homo sapiens
============================================================

Lipid metabolism enzyme curated in SwissLipids (SLP:000000686). Curated reactions: 2.

1. 1,2-dihexadecanoyl-sn-glycero-3-phosphocholine + all-trans-retinol => Lysophosphatidylcholine (16:0) + all-trans-retinyl palmitate (RHEA:43905)
2. 1 all-trans-retinol + 1 all-trans-retinol--[retinol-binding protein] + 1 1,2-diheptanoyl-sn-glycero-3-phosphocholine => 1 all-trans-retinyl heptanoate + 1 all-trans-retinol--[retinol-binding protein] + 1 2-heptanoyl-sn-glycero-3-phosphocholine (RHEA:55321)